Caption: A. Routes of Administration. There are three main routes of NPs drug delivery to the brain (1) Oral and parenteral, (2) Intracerebroventricular injection, and (3) Intranasal. B. Role of a different region of Nasal Cavity in IN DDS. Intranasal DDS comprises two pathways that involve three regions of the nasal cavity, i.e., Vestibular Region, Respiratory Region, and Olfactory region. The olfactory (major) and trigeminal (minor) play a significant role in drug delivery to the brain via the nasal route. C. Intranasal Pathway for Drug Delivery to Brain. Intranasal drug delivery bypasses the blood-brain barrier (BBB) due to the presence of olfactory nerves (Olfactory Pathway) and trigeminal nerves (Trigeminal Pathway). These nerves provide direct access to broad regions of the brain without any hindrance being posed by BBB. The intranasal pathway also involves a secondary route via systemic circulation, which involves the crossing of BBB. (Major pathway and neurons- Red color; Minor pathway and neurons- Blue color)
Paper: Dodging blood brain barrier with “nano” warriors: Novel strategy against ischemic stroke. Suhel Parvez, et al. Theranostics. 2022;12(2):689-719. PMC8692911, F4
Pathway figure: Dodging blood brain barrier with “nano” warriors: Novel strategy against ischemic stroke
